Curated chemical-gene interactions, Comparative Toxicogenomics Database
Organism: Mus musculus

Interactions in context:
- the compound inhibits the reaction [phorbolol myristate acetate results in increased expression of CEBPB protein modified form] (PMID 19931518)
- the compound inhibits the reaction [phorbolol myristate acetate results in increased expression of JUN protein] (PMID 19931518)
- the compound inhibits the reaction [phorbolol myristate acetate promotes the reaction [PTGS2 protein results in increased abundance of Dinoprostone]] (PMID 19931518)
- the compound inhibits the reaction [phorbolol myristate acetate results in increased expression of PTGS2 mRNA] (PMID 19931518)
- the compound inhibits the reaction [phorbolol myristate acetate results in increased expression of PTGS2 protein] (PMID 19931518)

Compound: 3-caffeoyl-4-dicaffeoylquinic acid (MeSH C547325)
